# SERPINF1 (serpin family F member 1)

Organism: Homo sapiens
Source: CollecTRI2
Regulator class: other regulator or complex
Content: signed links from curated resources and from text mining of abstracts (ExTRI2); counts in brackets are statements of an increase or a decrease

Activated targets (2):
- HES1 (hes family bHLH transcription factor 1): Pavlidis2021; PMID 26267220
- HES5 (hes family bHLH transcription factor 5): Pavlidis2021; PMID 26267220
